MNXR121621: reaction in the MetaNetX namespace

Reaction: S-adenosyl-L-homocysteine + 4-methoxyglucobrassicin + H(+) = S-adenosyl-L-methionine + 4-hydroxyglucobrassicin
Mass and charge balanced.
Compounds:
- S-adenosyl-L-homocysteine (MNXM1102167; chebi:57856), C14H20N6O5S, charge 0, SMILES NC1=NC=NC2=C1N=CN2[C@@H]1O[C@H](CSCC[C@H]([NH3+])C(=O)[O-])[C@@H](O)[C@H]1O
- 4-methoxyglucobrassicin (MNXM1104978; metacycM:4-METHOXY-3-INDOLYLMETHYL-GLUCOSINOLATE), C17H21N2O10S2, charge -1, SMILES COC1=CC=CC2=C1C(C/C(=N/OS(=O)(=O)[O-])S[C@@H]1O[C@H](CO)[C@@H](O)[C@H](O)[C@H]1O)=CN2
- H(+) (MNXM1; mnx:PROTON), H, charge 1, SMILES [H+]
- S-adenosyl-L-methionine (MNXM1363767; chebi:59789), C15H23N6O5S, charge 1, SMILES C[S+](CC[C@H]([NH3+])C(=O)[O-])C[C@H]1O[C@@H](N2C=NC3=C2N=CN=C3N)[C@H](O)[C@@H]1O
- 4-hydroxyglucobrassicin (MNXM1370919; metacycM:4-HYDROXY-3-INDOLYLMETHYL-GLUCOSINOLATE), C16H19N2O10S2, charge -1, SMILES O=S(=O)([O-])O/N=C(/CC1=CNC2=C1C(O)=CC=C2)S[C@@H]1O[C@H](CO)[C@@H](O)[C@H](O)[C@H]1O
EC numbers: 2.1.1

The same reaction in each source database:
- MetaCyc RXN-2163: S-adenosyl-L-methionine + 4-hydroxyglucobrassicin => 4-methoxyglucobrassicin + S-adenosyl-L-homocysteine + H+
- ModelSEED rxn42934: S-Adenosyl-L-methionine + 4-Hydroxyglucobrassicin = S-Adenosyl-homocysteine + H+ + 4-Methoxyglucobrassicin
